Organism: Bacillus clausii KSM-K16
Source: RegPrecise 3
Regulator type: RNA regulatory element
Size: 1 genes in 1 operons
Method: comparative genomics reconstruction; positions are relative to the first gene's start codon

Regulated operons:
Operon lysX
  Element: AAAAAATGCGATGAA... at -324 (score 95.5)
  lysX (ABC1998): Lysine permease, MFS family

Regulon: T-box(Lys) regulon
Biological process: Amino acid metabolism
Effector: Lys-tRNA
Regulator family: RF00230
Regulog: T-box(Lys) - Bacillales
